Pathway figure: Differentially expressed genes in the toll-like receptor signalling pathway (ko04620)
Paper: Deep sequencing of the uterine immune response to bacteria during the equine oestrous cycle. Christina D. Marth, et al. BMC Genomics. 2015;16:934. PMC4647707, F3
Automatic matches of the figure's words to Homo sapiens gene names (unchecked): TLR2, RAC1, IL19, TOLLIP, MYD88, TIRAP, TLR6, FADD, LBP, CD14, TAB2, IRAK4, TRAF6, TLR4, CD40, CD86, IRF7, CTSK, IRF3, TLR3, TRAF3

Caption: Differentially expressed genes in the toll-like receptor signalling pathway (ko04620). Genes significantly up-regulated after inoculation of bacteria in both cycle stages are highlighted in green, genes only significantly up-regulated after inoculation in oestrus are highlighted in blue and blue boxes around genes represent genes that were significantly higher in oestrus 3 h post-inoculation in comparison to dioestrus 3 h post inoculation. Genes in grey boxes were present in the horse transcriptome, but not differentially expressed, while genes in white boxes were not described as horse KO terms. The figure was created using the KEGG “Search and Color Pathway” tool
